N(6)-methyl-L-lysyl(36)-[histone H3] + S-adenosyl-L-methionine = N(6),N(6)-dimethyl-L-lysyl(36)-[histone H3] + S-adenosyl-L-homocysteine + H(+)
Rhea reaction RHEA:60316

Left side:
- N(6)-methyl-L-lysyl(36)-[histone H3]: GENERIC:9786; reactive part N(6)-methyl-L-lysine residue (CHEBI:61929, position 36)
- S-adenosyl-L-methionine [S-adenosyl-L-methionine zwitterion]: CHEBI:59789; formula C15H23N6O5S, charge 1; SMILES C[S+](CC[C@H]([NH3+])C(=O)[O-])C[C@H]1O[C@@H](n2cnc3c(N)ncnc32)[C@H](O)[C@@H]1O
Right side:
- N(6),N(6)-dimethyl-L-lysyl(36)-[histone H3]: GENERIC:9787; reactive part N(6),N(6)-dimethyl-L-lysine residue (CHEBI:61976, position 36)
- S-adenosyl-L-homocysteine [S-adenosyl-L-homocysteine zwitterion]: CHEBI:57856; formula C14H20N6O5S, charge 0; SMILES Nc1ncnc2c1ncn2[C@@H]1O[C@H](CSCC[C@H]([NH3+])C(=O)[O-])[C@@H](O)[C@H]1O
- H(+) [hydron]: CHEBI:15378; formula H, charge 1; SMILES [H+]
Reaction SMILES (left to right): *N[C@@H](CCCC[NH2+]C)C(*)=O.C[S+](CC[C@H]([NH3+])C(=O)[O-])C[C@H]1O[C@@H](N2C=NC3=C2N=CN=C3N)[C@H](O)[C@@H]1O>>*N[C@@H](CCCC[NH+](C)C)C(*)=O.NC1=NC=NC2=C1N=CN2[C@@H]1O[C@H](CSCC[C@H]([NH3+])C(=O)[O-])[C@@H](O)[C@H]1O.[H+]
Status: approved, chemically balanced.
Cross-references: MetaCyc RXN-20607
Comment: RHEA:60316 part of RHEA:60308 RHEA:60316 part of RHEA:60324
Specific form of: N(6)-methyl-L-lysyl-[histone] + S-adenosyl-L-methionine = N(6),N(6)-dimethyl-L-lysyl-[histone] + S-adenosyl-L-homocysteine + H(+) (RHEA:21696)

Enzymes curated in Swiss-Prot (1 proteins, 1 organisms):
- Arabidopsis thaliana (Mouse-ear cress): ASHH2, Histone-lysine N-methyltransferase ASHH2 (Q2LAE1)

Literature: PMID:21187428, PMID:22099308, PMID:21196496, PMID:22266761
